Possible Homo sapiens genes, matched automatically to the figure's text: AKT3, PI3, AKT2, AKT1

Caption: Schematic representation of Cdt-cell surface association, internalization, and intracellular activity. Details of these processes are described in the text. Briefly, Cdt holotoxin binds cholesterol rich membrane rafts. Several different pathways have been implicated for the internalization of the CdtB and CdtC subunits; it is possible that the operative pathway may be Cdt sub type specific or host cell specific. Once internalized CdtB traffics to the Golgi, ER, and ultimately to the nucleus and/or cytoplasm. Internalized CdtB exerts toxicity either through its ability to act as a DNase and/or lipid phosphatase converting PI3,4,5,P3 to PI, 4,5P2 leading to PI-3K signaling blockade. Phosphoinositide pools, particularly PIP3, are likely plasma membrane associated, perhaps in the context of membrane rafts or a component of the endosomal substrate pool as indicated by the light blue circles on endosomes which represent PI3,4,5P3. Orange-yellow circles represent cholesterol.
Paper: A Journey of Cytolethal Distending Toxins through Cell Membranes. Kathleen Boesze-Battaglia, et al. Front Cell Infect Microbiol. 2016;6:81. PMC4978709, Figure 1
Pathway figure: Schematic representation of Cdt-cell surface association, internalization, and intracellular activity
